Organism: Acaryochloris marina (strain MBIC 11017)

Sub-pathway: N-acetyl-alpha-D-glucosamine 1-phosphate from alpha-D-glucosamine 6-phosphate (route II)
Step 2 of 2: Bifunctional protein GlmU, gene glmU (AM1_4868), UniProt B0C3K5, EC 2.7.7.23, 2.3.1.157
  alpha-D-glucosamine 1-phosphate + acetyl-CoA = N-acetyl-alpha-D-glucosamine 1-phosphate + CoA + H(+) [RHEA:13725]
  N-acetyl-alpha-D-glucosamine 1-phosphate + UTP + H(+) = UDP-N-acetyl-alpha-D-glucosamine + diphosphate [RHEA:13509]
  Cofactors: Mg(2+)
  Location: Cytoplasm
  Function: Catalyzes the last two sequential reactions in the de novo biosynthetic pathway for UDP-N-acetylglucosamine (UDP-GlcNAc). The C-terminal domain catalyzes the transfer of acetyl group from acetyl coenzyme A to glucosamine-1-phosphate (GlcN-1-P) to produce N-acetylglucosamine-1-phosphate (GlcNAc-1-P), which is converted into UDP-GlcNAc by the transfer of uridine 5-monophosphate (from uridine 5-triphosphate), a reaction catalyzed by the N-terminal domain.
  Evidence for the pathway: by sequence model

Sub-pathway: UDP-N-acetyl-alpha-D-glucosamine from N-acetyl-alpha-D-glucosamine 1-phosphate
Step 1 of 1: Bifunctional protein GlmU, gene glmU (AM1_4868), UniProt B0C3K5, EC 2.7.7.23, 2.3.1.157
  alpha-D-glucosamine 1-phosphate + acetyl-CoA = N-acetyl-alpha-D-glucosamine 1-phosphate + CoA + H(+) [RHEA:13725]
  N-acetyl-alpha-D-glucosamine 1-phosphate + UTP + H(+) = UDP-N-acetyl-alpha-D-glucosamine + diphosphate [RHEA:13509]
  Cofactors: Mg(2+)
  Location: Cytoplasm
  Function: Catalyzes the last two sequential reactions in the de novo biosynthetic pathway for UDP-N-acetylglucosamine (UDP-GlcNAc). The C-terminal domain catalyzes the transfer of acetyl group from acetyl coenzyme A to glucosamine-1-phosphate (GlcN-1-P) to produce N-acetylglucosamine-1-phosphate (GlcNAc-1-P), which is converted into UDP-GlcNAc by the transfer of uridine 5-monophosphate (from uridine 5-triphosphate), a reaction catalyzed by the N-terminal domain.
  Evidence for the pathway: by sequence model

Pathway: UDP-N-acetyl-alpha-D-glucosamine biosynthesis (nucleotide-sugar biosynthesis) in Acaryochloris marina (strain MBIC 11017).
